Target: NMT2
Organism: Homo sapiens
Identifier: O60551
Protein name: Glycylpeptide N-tetradecanoyltransferase 2

Regulation collected from pathway and interaction resources:
AR (Androgen receptor) regulates transcription of NMT2 [HTRIdb; PMID 20610535]
FOXP3 (Forkhead box protein P3) regulates transcription of NMT2 [HTRIdb; PMID 20554955]
Binding partners, no direction known: ACBD6 [HINT, HuRI, IntAct; PMID 26621918, 33961781, 32296183]; BCL2 [HPRD, SPIKE; PMID 16530191]; CASP3 [HINT, HPRD, IntAct, SPIKE; PMID 16530191, 23150525]; CSNK2B [HINT, IntAct; PMID 35271311, 21900206]; TP53 [HPRD, SPIKE; PMID 16530191]

Intercellular roles and location: intracellular